ethene biosynthesis V (engineered) (MetaCyc pathway; reactions matched in BKMS-react)

- phosphoglycerate mutase (2,3-diphosphoglycerate-dependent) (EC 5.4.2.11) [Homo sapiens PGAM1, PGAM2, PGAM4, BPGM; Mus musculus Pgam1, Pgam2, Bpgm; Saccharomyces cerevisiae S288C GPM1, GPM2, GPM3; Escherichia coli K-12 gpmA; Arabidopsis thaliana gpmA1, gpmA2]; phosphoglycerate mutase (2,3-diphosphoglycerate-independent) (EC 5.4.2.12) [Escherichia coli K-12 gpmI; Arabidopsis thaliana PGM1, PGM2; Bacillus subtilis subsp. subtilis str. 168 gpmI]: 2-phospho-D-glycerate = 3-phospho-D-glycerate
   note: natural substrates
   ids: KEGG R01518; MetaCyc 3PGAREARR-RXN,RXN-15513; SABIO-RK 7641; BRENDA BR17
- phosphopyruvate hydratase (EC 4.2.1.11) [Homo sapiens ENO4, ENO1, ENO3, ENO2; Mus musculus Eno4, Eno1, Eno3, Eno2; Saccharomyces cerevisiae S288C ENO1, ENO2, ERR1, ERR2, ERR3; Escherichia coli K-12 eno; Arabidopsis thaliana ENO1, ENO2, ENO3; Bacillus subtilis subsp. subtilis str. 168 eno]: 2-phospho-D-glycerate = phosphoenolpyruvate + H2O
   note: natural substrates
   ids: KEGG R00658; MetaCyc 2PGADEHYDRAT-RXN; SABIO-RK 8; BRENDA BR3384
- phosphoenolpyruvate carboxylase (EC 4.1.1.31) [Escherichia coli K-12 ppc; Arabidopsis thaliana PPC1, PPC2, PPC3, PPC4]: phosphate + oxaloacetate = phosphoenolpyruvate + HCO3-
   note: natural substrates
   ids: MetaCyc PEPCARBOX-RXN; BRENDA BR290
- citrate (Si)-synthase (EC 2.3.3.1) [Homo sapiens CS; Mus musculus Cs; Saccharomyces cerevisiae S288C CIT1, CIT3]; homocitrate synthase (EC 2.3.3.14) [Saccharomyces cerevisiae S288C LYS20, LYS21]; citrate synthase (unknown stereospecificity) (EC 2.3.3.16) [Saccharomyces cerevisiae S288C CIT2; Escherichia coli K-12 gltA, prpC; Arabidopsis thaliana CSY1, CSY2, CSY3, CSY4, CSY5; Bacillus subtilis subsp. subtilis str. 168 citZ, citA, mmgD]; citrate (Re)-synthase (EC 2.3.3.3): acetyl-CoA + H2O + oxaloacetate = citrate + CoA
   note: (pro-S)-carboxymethyl-forming (ec 2.3.3.1)   (pro-R)-carboxymethyl-forming (ec 2.3.3.3)   unknown stereospecificity (ec 2.3.3.16); The mammalian citrate synthase is located solely in the mitochondrial matrix. Citrate enters the mitochondrial matrix to react with the enzyme. Experiments done in rat liver indicate that this reaction is physiologically irreversible |CITS: [7060582]|. The reaction occurs in peroxisome in fungi |CITS: [1897942]| and plants |CITS: [15923350]| and in bacterial cytosol |CITS: [4211224]|.; natural substrates
   ids: KEGG R00351; MetaCyc CITSYN-RXN; SABIO-RK 267; BRENDA BR44118
- isocitrate dehydrogenase (NADP+) (EC 1.1.1.42) [Homo sapiens IDH1, IDH2; Mus musculus Idh1, Idh2; Saccharomyces cerevisiae S288C IDP2, IDP3, IDP1; Escherichia coli K-12 icd; Arabidopsis thaliana CICDH, At5g14590, ICDH; Bacillus subtilis subsp. subtilis str. 168 icd]: D-isocitrate + NADP+ = 2-oxoglutarate + CO2 + NADPH
   note: natural substrates
   ids: MetaCyc ISOCITDEH-RXN; SABIO-RK 14842,15247; BRENDA BS370920
- 2-methylcitrate dehydratase (2-methyl-trans-aconitate forming) (EC 4.2.1.117); aconitate hydratase (EC 4.2.1.3) [Homo sapiens ACO1, ACO2; Mus musculus Aco1, Aco2; Saccharomyces cerevisiae S288C ACO1; Escherichia coli K-12 acnA, acnB, prpD; Arabidopsis thaliana ACO1, ACO2, ACO3; Bacillus subtilis subsp. subtilis str. 168 citB]; no enzyme assigned: citrate = cis-aconitate + H2O
   note: natural substrates
   ids: KEGG R01325; MetaCyc ACONITATEDEHYDR-RXN; SABIO-RK 268; BRENDA BR419
- no enzyme assigned; 2-oxoglutarate dioxygenase (ethene-forming) (EC 1.13.12.19); 2-oxoglutarate/L-arginine monooxygenase/decarboxylase (succinate-forming) (EC 1.14.20.7): 2-oxoglutarate + O2 = ethene + 3 CO2 + H2O
   note: natural substrates
   ids: MetaCyc RXN-12538; SABIO-RK 11885; BRENDA BR49799
- no enzyme assigned: cis-aconitate + H2O = D-threo-isocitrate
   note: natural substrates
   ids: MetaCyc ACONITATEHYDR-RXN
Gene names in square brackets are Swiss-Prot proteins with that EC number.